Organism: Clostridioides difficile (strain 630) (Peptoclostridium difficile)

Sub-pathway: chorismate from D-erythrose 4-phosphate and phosphoenolpyruvate
Step 3 of 7: 3-dehydroquinate dehydratase, gene aroD (CD630_22170), UniProt Q186A6, EC 4.2.1.10
  3-dehydroquinate = 3-dehydroshikimate + H2O [RHEA:21096] PMID:21087925
  Evidence for the pathway: by sequence model
Step 6 of 7: 3-phosphoshikimate 1-carboxyvinyltransferase, gene aroA (CD630_18340), UniProt Q187E3, EC 2.5.1.19
  3-phosphoshikimate + phosphoenolpyruvate => 5-O-(1-carboxyvinyl)-3-phosphoshikimate + phosphate [RHEA:21256]
  Location: Cytoplasm
  Function: Catalyzes the transfer of the enolpyruvyl moiety of phosphoenolpyruvate (PEP) to the 5-hydroxyl of shikimate-3-phosphate (S3P) to produce enolpyruvyl shikimate-3-phosphate and inorganic phosphate.
  Evidence for the pathway: by sequence model

Pathway: chorismate biosynthesis (metabolic intermediate biosynthesis) in Clostridioides difficile (strain 630) (Peptoclostridium difficile).
